tRNA processing

Source: MetaCyc pathway diagram

Identifier: PWY0-1479

Processes:
1. H2O + a polycistronic tRNA precursor => a polycistronic tRNA precursor + a tRNA precursor with a 5' extension and a short 3' extension
   catalysed by: Rne
2. H2O + a polycistronic tRNA precursor => a polycistronic tRNA precursor + a tRNA precursor with a 5' extension and a long 3' trailer
   catalysed by: Rne
3. a tRNA precursor with a 5' extension and a long 3' trailer + H2O => a nucleoside 5'-monophosphate + a tRNA precursor with a 5' extension and a short 3' extension
   catalysed by: Rnb; Pnp
4. a tRNA precursor with a 5' extension and a short 3' extension => a ribonucleoside 5'-monophosphate + a tRNA precursor with a 5' extension
   catalysed by: Rnd; Rnt
5. a tRNA precursor with a 5' extension and a short 3' extension + phosphate => a tRNA precursor with a 5' extension + a ribonucleoside diphosphate
   catalysed by: Rph
6. H2O + a tRNA precursor with a 5' extension and a long 3' trailer => a ribonucleoside 5'-monophosphate + a tRNA precursor with a 5' extension
   catalysed by: Rbn (needs or is activated by K+, Co2+, Mg2+)
7. a tRNA precursor with a 5' extension + H2O => an uncharged tRNA + a tRNA fragment
   catalysed by: RnpA
8. a tRNA precursor with a 5' extension and a short 3' extension + H2O => a tRNA fragment + a tRNA precursor with a short 3' extension
   catalysed by: RnpA (needs or is activated by Mg2+ [dimeric ribonuclease P complex]) (inhibited by neomycin B [dimeric ribonuclease P complex])
9. phosphate + a tRNA precursor with a short 3' extension => a ribonucleoside diphosphate + an uncharged tRNA
   catalysed by: Rph (needs or is activated by K+, Co2+, Mn2+, Mg2+, phosphate) (inhibited by p-hydroxymercuribenzoate, EDTA, N-ethylmaleimide)
10. a tRNA precursor with a short 3' extension => an uncharged tRNA + a nucleoside 5'-monophosphate
   catalysed by: Rnd; Rnt
